# Biotin--protein ligase (HLCS, UniProt P50747)

Organism: Homo sapiens
EC: 6.3.4.-; 6.3.4.9; 6.3.4.10; 6.3.4.11; 6.3.4.15

## Function
Post-translational modification of specific protein by attachment of biotin. Acts on various carboxylases such as acetyl-CoA-carboxylase, pyruvate carboxylase, propionyl CoA carboxylase, and 3-methylcrotonyl CoA carboxylase.

## Reactions catalysed
Adenosine triphosphate + Biotin => Biotinyl-5'-AMP + Pyrophosphate
Biotinyl-5'-AMP => Biotin-Carboxyl Carrying Protein